MNXR148597: 4-hydroxy-tetrahydrodipicolinate reductase

Reaction: (2S,4S)-4-hydroxy-2,3,4,5-tetrahydrodipicolinate (MNXM1137652) + H(+) (MNXM1) + NADPH (MNXM738702) = (S)-2,3,4,5-tetrahydrodipicolinate (MNXM480) + NADP(+) (MNXM5) + H2O (WATER)
Mass and charge balanced.
Compounds:
- (2S,4S)-4-hydroxy-2,3,4,5-tetrahydrodipicolinate (MNXM1137652; chebi:67139), C7H7NO5, charge -2, SMILES O=C([O-])C1=N[C@H](C(=O)[O-])C[C@H](O)C1
- H(+) (MNXM1; mnx:PROTON), H, charge 1, SMILES [H+]
- NADPH (MNXM738702; chebi:57783), C21H26N7O17P3, charge -4, SMILES NC(=O)C1=CN([C@@H]2O[C@H](COP(=O)([O-])OP(=O)([O-])OC[C@H]3O[C@@H](N4C=NC5=C4N=CN=C5N)[C@H](OP(=O)([O-])[O-])[C@@H]3O)[C@@H](O)[C@H]2O)C=CC1
- (S)-2,3,4,5-tetrahydrodipicolinate (MNXM480; chebi:16845), C7H7NO4, charge -2, SMILES O=C([O-])C1=N[C@H](C(=O)[O-])CCC1
- NADP(+) (MNXM5; chebi:58349), C21H25N7O17P3, charge -3, SMILES NC(=O)C1=CC=C[N+]([C@@H]2O[C@H](COP(=O)([O-])OP(=O)([O-])OC[C@H]3O[C@@H](N4C=NC5=C4N=CN=C5N)[C@H](OP(=O)([O-])[O-])[C@@H]3O)[C@@H](O)[C@H]2O)=C1
- H2O (WATER; mnx:WATER), H2O, charge 0, SMILES [H]O[H]
EC numbers: 1.17.1.8 (4-hydroxy-tetrahydrodipicolinate reductase)

The same reaction in each source database:
- BiGG H4THDPR (4-hydroxy-tetrahydrodipicolinate reductase): H2O H2O + Nicotinamide adenine dinucleotide phosphate + 2,3,4,5-Tetrahydrodipicolinate = H+ + Nicotinamide adenine dinucleotide phosphate - reduced + (2S,4S)-4-Hydroxy-2,3,4,5-tetrahydrodipicolinate
- KEGG R04199 (2,3,4,5-tetrahydrodipicolinate:NADP+ 4-oxidoreductase): 2,3,4,5-Tetrahydrodipicolinate + NADP+ + H2O <=> (2S,4S)-4-Hydroxy-2,3,4,5-tetrahydrodipicolinate + NADPH + H+
- Rhea 35331: (S)-2,3,4,5-tetrahydrodipicolinate + NADP(+) + H2O = (2S,4S)-4-hydroxy-2,3,4,5-tetrahydrodipicolinate + NADPH + H(+)
- ModelSEED rxn39452 (2,3,4,5-tetrahydrodipicolinate:NADP+ 4-oxidoreductase): H2O + NADP + tetrahydrodipicolinate = NADPH + H+ + (2S,4S)-4-Hydroxy-2,3,4,5-tetrahydrodipicolinate
